Operon: nadB
Species: Escherichia coli K-12 MG1655
Database: RegulonDB 14.5
Location: 2710420-2712042, forward strand
Promoter sequences: the transcription start is the capital letter

Genes in order:
1. nadB (b2574): L-aspartate oxidase

Transcription units:
- nadB, from promoter nadBp (sigma70), start -63 from nadB, sequence tttttctcgccgccctgcgtcagcgtgtttagcaactgtaacaaatattaaaatagcaggTgtttatccgcacaacatgat; repressed by NadR. Unrated evidence, PMID 8729576.
